Candidate Homo sapiens genes, from OCR of the figure and alias matching: EGFR, EGF, TGFA, GRB2, STAT3, SRC, GAB1, PTEN, MTOR, BAD, BCL2

Caption: EGFR and its signal pathway. There is subsequent autophosphorylation of the cytoplasmic tyrosine kinase domain, which, with the aid of adapter proteins (e.g., SHC and GRB-2), triggers downstream signaling. The principal pathways included: (1) RAS/RAF/MEK, (2) PI3K/AKT and (3) JAK/STAT pathways.
Paper: Mechanisms of resistance to EGFR tyrosine kinase inhibitors. Lihua Huang, et al. Acta Pharm Sin B. 2015 Sep;5(5):390-401. PMC4629442, F1
Pathway figure: EGFR and its signal pathway
